# PLC1, phosphatidylinositol phospholipase C (Saccharomyces cerevisiae S288c)

Lipid-related gene in the LIPID MAPS Proteome Database (LMP006820). Gene ID 855860. UniProt P32383.

Synonyms: -
EC Number: 3.1.4.11
Catalytic Activity: 1-phosphatidyl-1D-myo-inositol 4,5- bisphosphate + H(2)O = 1D-myo-inositol 1,4,5-trisphosphate + diacylglycerol.
Function: The production of the second messenger molecules diacylglycerol (DAG) and inositol 1,4,5-trisphosphate (IP3) is mediated by activated phosphatidylinositol-specific phospholipase C enzymes. Required for cell growth, osmoresistance and expression of GPD1. {ECO:0000269 PubMed:12073033}.
Similarity: Contains 1 C2 domain. {ECO:0000255 PROSITE- ProRule:PRU00041}.
Similarity: Contains 1 EF-hand domain. {ECO:0000255 PROSITE- ProRule:PRU00448}.
Similarity: Contains 1 PI-PLC X-box domain. {ECO:0000255 PROSITE- ProRule:PRU00270}.
Similarity: Contains 1 PI-PLC Y-box domain. {ECO:0000255 PROSITE- ProRule:PRU00271}.
Subunit: Interacts with SGD1. {ECO:0000269 PubMed:12073033}.
KEGG pathways: Inositol phosphate metabolism
BioCyc pathways: D-myo-inositol (1,4,5)-trisphosphate biosynthesis; inositol phosphate biosynthesis
Reactome pathways: Synthesis of IP3 and IP4 in the cytosol
GO function: calcium ion binding (IEA); phosphatidylinositol phospholipase C activity (IDA); signal transducer activity (IEA)
GO process: inositol phosphate biosynthetic process (IMP); intracellular signal transduction (IEA); phospholipid catabolic process (IDA); protein localization to kinetochore (IMP); signal transduction involved in filamentous growth (IGI)
GO component: chromosome, centromeric region (IDA); condensed nuclear chromosome kinetochore (IPI)
Domains: C2 domain; EF-Hand 1, calcium-binding site; EF-hand domain; EF-hand domain pair; PLC-like phosphodiesterase, TIM beta/alpha-barrel domain; Phosphoinositide phospholipase C family; Phospholipase C, phosphatidylinositol-specific , X domain; Phospholipase C, phosphatidylinositol-specific, Y domain; Pleckstrin homology-like domain